Organism: Homo sapiens

Complexes listed under this subunit:
- [this subunit], IRS1 [PDB; PDB:1k3a]
- INS x2, [this subunit] x2 [PDB; PDB:6jk8, PDB:7v3p]
- IGF1, INSR, [this subunit] [PDB; PDB:4xss, PDB:7s0q]
- IGF1 x2, [this subunit] x2 [PDB; PDB:7yrr, PDB:5u8q]
- [this subunit]_enhancerComGPC3: [this subunit], GPC3 [CellPhoneDB]
- INSR, [this subunit] [PDB, hu.MAP, hu.MAP2, hu.MAP3; PDB:7s8v]
- [this subunit] x3 [PDB; PDB:3f5p, PDB:8pyi, PDB:3qqu, PDB:3lvp, PDB:3lw0, PDB:7xlc, PDB:7xgd, PDB:2zm3]

Subunit: IGF1R